One subsystem of iECH74115_1262, a genome-scale metabolic model of Escherichia coli O157:H7 str. EC4115: 7 reactions.

Boundary reactions, cytosol, leaves the system: S-Adenosyl-4-methylthio-2-oxobutanoate; Aminoacetaldehyde; Oxamate; (2R,4S)-2-methyl-2,3,3,4-tetrahydroxytetrahydrofuran; P-Cresol; 5'-deoxyribose.
Boundary reactions, periplasm, leaves the system: 2 3 2'3' Tetrakis beta hydroxymyristoyl D glucosaminyl 1 6 beta D glucosamine 1 4' bisphosphate.

Subsystem: Intracellular demand